Ginkgolides
Rattus norvegicus, Comparative Toxicogenomics Database, MeSH D046934

Ginkgolides results in increased activity of protein:
- Mapk1, Mapk3 (PMID 17647269)

Ginkgolides results in increased expression of protein:
- Hif1a (PMID 17647269)

Interactions in context:
- Ginkgolides results in increased expression of and results in increased activity of HIF1A protein (PMID 17647269)
